NADH biosynthetic pathway of Clostridium acetobutylicum ATCC 824
The significance of aspartate on NAD(H) biosynthesis and ABE fermentation in Clostridium acetobutylicum ATCC 824. Zhengping Liao, et al. AMB Express. 2019;9:142. PMC6737123, F1

NADH biosynthetic pathway of Clostridium acetobutylicum ATCC 824. The gray section means that Kynurenine pathway does not exist in Clostridium acetobutylicum ATCC 824. nadB, l-aspartate oxidase gene; nadA, quinolinate synthetase gene; nadC, nicotinate-nucleotide pyrophosphorylase gene; nadD, nicotinic acid mononucleotide adenylyltransferase; nadE, NAD synthetase

Candidate Homo sapiens genes, from OCR of the figure and alias matching: BEX3
